glutamate / aspartate : H+ symporter GltP (Proton glutamate symport protein, gltP, UniProt P21345)

Organism: Escherichia coli K-12

Function
Involved in sodium:dicarboxylate symporter activity. This carrier protein is part of the Na(+)-independent, binding-protein-independent glutamate-aspartate transport system.

Transport
Hydrogen Ion: Periplasmic Space => Cytosol; L-Glutamic acid: Periplasmic Space => Cytosol (Active); transporter in Inner Membrane